Pathway figure: Organ‐wide rewiring of the NGAL/CUC/KLU regulatory network
Paper: Developmental rewiring of the NGAL/CUC/KLU network associated with pleiotropic roles of NGAL genes. Antoine Nicolas, et al. Plant J. 2025 Jul 04;123(1). PMC12227252, F8

Caption: Organ‐wide rewiring of the NGAL/CUC/KLU regulatory network.The GRNs were genetically determined by analyzing the phenotypes of single and multiple mutants. Gene expression patterns could be further used to support the GRNs. Repressing activities are shown by red lines ending in a point, while promoting activities are indicated by green arrows. The thickness of the red and green lines represents the importance of the regulatory step to the regulated biological process.(A) The major pathway by which DPA4 and SOD7 repress petal and pistil growth acts through the repression of the KLU pathway, which promotes the growth of these organs. DPA4 and SOD7 also repress petal and pistil growth via a second, minor pathway independent of KLU. DPA4 and SOD7 act independently of the CUC genes. However, CUC2 has a minor role in the promotion of petal growth.(B) DPA4 and SOD7 repress cauline leaf growth via two pathways. The major pathway mediating the growth‐repressing effect of DPA4 and SOD7 involves the repression of the KLU pathway, which promotes growth. The second, more minor pathway operates through CUC2 and CUC3, which may act either via or independently of the KLU pathway.(C) DPA4 and SOD7 determine the patterns of phyllotaxy and sepal and petal initiation via a pathway involving the CUC genes. Contribution of the individual CUC genes to this varies (not shown in the figure). For instance, CUC3 has an important contribution to phyllotaxy while CUC1 has a more minor role. In contrast, both CUC1 and CUC3 have an important contribution to sepal patterning. The KLU pathway has also a minor contribution in the determination of the sepal and petal initiation patterns and phyllotaxy; this role is however independent of the DPA4/SOD7 pathway.(D) DPA4 and SOD7 repress seed growth via the KLU pathway (Zhang et al., 2015). The CUC genes also repress seed growth. DPA4 and SOD7‐mediated seed growth repression is independent of the CUC genes, although DPA4 and SOD7 repress CUC2 expression during ovule development (not shown in the figure)
